Water
Rattus norvegicus, Comparative Toxicogenomics Database, MeSH D014867

Water deficiency results in increased expression of mRNA:
- Aqp2, Aqp3, Aqp4 (PMID 15462210)

Water deficiency results in increased expression of protein:
- Aqp3 (PMID 9124401)
- Hmox1 (PMID 22060896)

Interactions in context:
- AM 251 promotes the reaction [[Water deficiency co-treated with Sodium Chloride, Dietary deficiency] results in increased expression of AGRP mRNA] (PMID 26468265)
- [Water deficiency co-treated with Sodium Chloride, Dietary deficiency] results in increased expression of AGRP mRNA (PMID 26468265)
- AQP1 protein results in increased transport of Water (PMID 21259319, 7528928, 8457558)
- Mercuric Chloride inhibits the reaction [AQP1 protein results in increased transport of Water] (PMID 7528928, 8457558)
- Mercury inhibits the reaction [AQP1 protein results in increased transport of Water] (PMID 21259319)
- AQP3 protein results in increased transport of Water (PMID 22687538)
- Copper Sulfate inhibits the reaction [AQP3 protein results in increased transport of Water] (PMID 22687538)
- Mercuric Chloride inhibits the reaction [AQP3 protein results in increased transport of Water] (PMID 22687538)
- AQP4 protein affects the transport of Water (PMID 7528931)
- AQP4 protein results in increased transport of Water (PMID 21251984)
- AQP7 protein affects the transport of Water (PMID 18059526)
- AQP7 protein results in increased transport of Water (PMID 9252401)
- AQP8 protein affects the transport of Water (PMID 18059526)
- Copper affects the reaction [AQP8 protein affects the transport of Water] (PMID 18059526)
- Mercury affects the reaction [AQP8 protein affects the transport of Water] (PMID 18059526)
- AQP9 protein affects the transport of Water (PMID 12606488)
- AQP9 protein results in increased transport of Water (PMID 10205677, 21259319, 22114114)
- CFTR protein promotes the reaction [AQP9 protein affects the transport of Water] (PMID 12606488)
- lonidamine inhibits the reaction [CFTR protein promotes the reaction [AQP9 protein affects the transport of Water]] (PMID 12606488)
- Mercuric Chloride inhibits the reaction [AQP9 protein results in increased transport of Water] (PMID 10205677, 22114114, 9733774)
- Mercury inhibits the reaction [AQP9 protein results in increased transport of Water] (PMID 21259319)
- Phloretin inhibits the reaction [AQP9 protein results in increased transport of Water] (PMID 9733774)
- Phloretin inhibits the reaction [CFTR protein promotes the reaction [AQP9 protein affects the transport of Water]] (PMID 12606488)
- AM 251 promotes the reaction [[Water deficiency co-treated with Sodium Chloride, Dietary deficiency] results in increased expression of AVP mRNA] (PMID 26468265)
- arachidonyl-2-chloroethylamide inhibits the reaction [[Water deficiency co-treated with Sodium Chloride, Dietary deficiency] results in increased expression of AVP mRNA] (PMID 26468265)
- [Water deficiency co-treated with Sodium Chloride, Dietary deficiency] results in increased expression of AVP mRNA (PMID 26468265)
- [Water deficiency co-treated with Sodium Chloride, Dietary deficiency] results in increased secretion of AVP protein (PMID 26468265)
- [AM 251 co-treated with Water deficiency co-treated with Sodium Chloride, Dietary deficiency] results in increased expression of CARTPT mRNA (PMID 26468265)
- [arachidonyl-2-chloroethylamide co-treated with Water deficiency co-treated with Sodium Chloride, Dietary deficiency] results in increased expression of CARTPT mRNA (PMID 26468265)
- Gum Arabic inhibits the reaction [[Water deficiency co-treated with Diclofenac] results in increased expression of CASP3 protein] (PMID 31042592)
- [Water deficiency co-treated with Diclofenac] results in increased expression of CASP3 protein (PMID 31042592)
- Gum Arabic inhibits the reaction [[Water deficiency co-treated with Diclofenac] results in decreased activity of CAT protein] (PMID 31042592)
- [Water deficiency co-treated with Diclofenac] results in decreased activity of CAT protein (PMID 31042592)
- Gum Arabic inhibits the reaction [[Water deficiency co-treated with Diclofenac] results in increased expression of CCL2 protein] (PMID 31042592)
- [Water deficiency co-treated with Diclofenac] results in increased expression of CCL2 protein (PMID 31042592)
- 1-Methyl-3-isobutylxanthine promotes the reaction [CFTR protein affects the transport of Water] (PMID 12606488)
- N-(2-(4-bromocinnamylamino)ethyl)-5-isoquinolinesulfonamide inhibits the reaction [CFTR protein affects the transport of Water] (PMID 12606488)
- [Water deficiency co-treated with Sodium Chloride, Dietary deficiency] results in increased expression of CNR1 mRNA (PMID 26468265)
- [Water deficiency co-treated with Sodium Chloride, Dietary deficiency] results in increased expression of CNR1 protein (PMID 26468265)
- Gum Arabic inhibits the reaction [[Water deficiency co-treated with Diclofenac] results in increased expression of COL3A1 protein] (PMID 31042592)
- [Water deficiency co-treated with Diclofenac] results in increased expression of COL3A1 protein (PMID 31042592)
- Gum Arabic inhibits the reaction [[Water deficiency co-treated with Diclofenac] results in decreased expression of CR1L protein] (PMID 31042592)
- [Water deficiency co-treated with Diclofenac] results in decreased expression of CR1L protein (PMID 31042592)
- [AM 251 co-treated with Water deficiency co-treated with Sodium Chloride, Dietary deficiency] results in increased expression of CRH mRNA (PMID 26468265)
- AM 251 inhibits the reaction [[Water deficiency co-treated with Sodium Chloride, Dietary deficiency] results in increased expression of HCRT mRNA] (PMID 26468265)
- [Water deficiency co-treated with Sodium Chloride, Dietary deficiency] results in increased expression of HCRT mRNA (PMID 26468265)
- [Gum Arabic co-treated with Water deficiency co-treated with Diclofenac] results in increased expression of IL10 protein (PMID 31042592)
- Gum Arabic inhibits the reaction [[Water deficiency co-treated with Diclofenac] results in increased expression of IL1B protein] (PMID 31042592)
- [Water deficiency co-treated with Diclofenac] results in increased expression of IL1B protein (PMID 31042592)
- [AM 251 co-treated with Water deficiency co-treated with Sodium Chloride, Dietary deficiency] results in increased expression of NPY mRNA (PMID 26468265)
- AM 251 promotes the reaction [[Water deficiency co-treated with Sodium Chloride, Dietary deficiency] results in increased expression of OXT mRNA] (PMID 26468265)
- arachidonyl-2-chloroethylamide inhibits the reaction [[Water deficiency co-treated with Sodium Chloride, Dietary deficiency] results in increased expression of OXT mRNA] (PMID 26468265)
- arachidonyl-2-chloroethylamide inhibits the reaction [[Water deficiency co-treated with Sodium Chloride, Dietary deficiency] results in increased secretion of OXT protein] (PMID 26468265)
- [Water deficiency co-treated with Sodium Chloride, Dietary deficiency] results in increased expression of OXT mRNA (PMID 26468265)
- [Water deficiency co-treated with Sodium Chloride, Dietary deficiency] results in increased secretion of OXT protein (PMID 26468265)
- arachidonyl-2-chloroethylamide promotes the reaction [[Water deficiency co-treated with Sodium Chloride, Dietary deficiency] results in increased expression of PMCH mRNA] (PMID 26468265)
- [Water deficiency co-treated with Sodium Chloride, Dietary deficiency] results in increased expression of PMCH mRNA (PMID 26468265)
- AM 251 promotes the reaction [[Water deficiency co-treated with Sodium Chloride, Dietary deficiency] results in increased expression of POMC mRNA] (PMID 26468265)
- arachidonyl-2-chloroethylamide inhibits the reaction [[Water deficiency co-treated with Sodium Chloride, Dietary deficiency] results in increased expression of POMC mRNA] (PMID 26468265)
- [Water deficiency co-treated with Sodium Chloride, Dietary deficiency] results in increased expression of POMC mRNA (PMID 26468265)
- [Glucose results in increased activity of SLC12A1 protein] which results in increased import of Water (PMID 12433675)
- [Mannitol results in increased activity of SLC12A1 protein] which results in increased import of Water (PMID 12433675)
- SLC12A1 protein results in increased import of Water (PMID 12433675)
- TAC1 protein alternative form inhibits the reaction [Cholera Toxin results in increased secretion of Water] (PMID 11040190)
- TAC1 protein inhibits the reaction [Cholera Toxin results in increased secretion of Water] (PMID 11040190)
- Gum Arabic inhibits the reaction [[Water deficiency co-treated with Diclofenac] results in increased expression of TNF protein] (PMID 31042592)
- [Water deficiency co-treated with Diclofenac] results in increased expression of TNF protein (PMID 31042592)

Effects on cell and tissue processes:
- [Water deficiency co-treated with Sodium Chloride, Dietary deficiency] results in decreased adult feeding behavior (PMID 26468265)
- Gum Arabic inhibits the reaction [[Water deficiency co-treated with Diclofenac] affects creatinine metabolic process], in Serum (PMID 31042592)
- [Water deficiency co-treated with Diclofenac] affects creatinine metabolic process, in Serum (PMID 31042592)
- 5-aminoisoquinoline promotes the reaction [[Cisplatin results in increased drinking behavior] which results in increased uptake of Water] (PMID 29599129)
- AM 251 inhibits the reaction [[Water deficiency co-treated with Sodium Chloride, Dietary deficiency] results in increased drinking behavior] (PMID 26468265)
- arachidonyl-2-chloroethylamide promotes the reaction [[Water deficiency co-treated with Sodium Chloride, Dietary deficiency] results in increased drinking behavior] (PMID 26468265)
- [Cisplatin results in increased drinking behavior] which results in increased uptake of Water (PMID 29599129)
- [Water deficiency co-treated with Sodium Chloride, Dietary deficiency] results in increased drinking behavior (PMID 26468265)
- Gum Arabic inhibits the reaction [[Water deficiency co-treated with Diclofenac] results in decreased glutathione biosynthetic process], in Kidney (PMID 31042592)
- [Water deficiency co-treated with Diclofenac] results in decreased glutathione biosynthetic process, in Kidney (PMID 31042592)
- Gum Arabic inhibits the reaction [[Water deficiency co-treated with Diclofenac] results in increased lipid catabolic process], in Kidney (PMID 31042592)
- [Water deficiency co-treated with Diclofenac] results in increased lipid catabolic process, in Kidney (PMID 31042592)
- Water deficiency affects regulation of renal water transport, in Kidney Tubules, Collecting (PMID 15462210)
- AM 251 affects the reaction [[Water deficiency co-treated with Sodium Chloride, Dietary deficiency] affects response to salt stress] (PMID 26468265)
- [Water deficiency co-treated with Sodium Chloride, Dietary deficiency] affects response to salt stress (PMID 26468265)
- Gum Arabic inhibits the reaction [[Water deficiency co-treated with Diclofenac] results in increased urate biosynthetic process], in Serum (PMID 31042592)
- [Water deficiency co-treated with Diclofenac] results in increased urate biosynthetic process, in Serum (PMID 31042592)
- Gum Arabic inhibits the reaction [[Water deficiency co-treated with Diclofenac] results in increased urea cycle], in Serum (PMID 31042592)
- [Water deficiency co-treated with Diclofenac] results in increased urea cycle, in Serum (PMID 31042592)
- Mercuric Chloride inhibits the reaction [[AQP1 protein results in increased water transport] which results in increased transport of Water], in Bile Ducts, Epithelial Cells (PMID 7528928)
